Reaction: NADH (MNXM10) + (2E,4Z)-5-hydroxypenta-2,4-diene-1,2,5-tricarboxylate (MNXM1370847) + 2 H(+) (MNXM1) = 2-hydroxy-5-carboxymethylmuconate semialdehyde (MNXM1107919) + NAD(+) (MNXM8) + H2O (WATER)
Mass and charge balanced.

The same reaction in each source database:
- Rhea: 2-hydroxy-5-carboxymethylmuconate semialdehyde + NAD(+) + H2O = (2E,4Z)-5-hydroxypenta-2,4-diene-1,2,5-tricarboxylate + NADH + 2 H(+)

Names: 5-carboxymethyl-2-hydroxymuconic-semialdehyde dehydrogenase
EC numbers: 1.2.1.60 (5-carboxymethyl-2-hydroxymuconic-semialdehyde dehydrogenase)
Source identifiers: Rhea 15681
MetaNetX MNXR165754
